PITX2: pathway-derived functional interactions
Reactome functional interaction network. Organism: Homo sapiens.

PITX2 is acted on by [activation, same complex, shared input] CTNNB1.
PITX2 is acted on by [expression control] CTBP2, SP1, SUZ12, TCF12.
PITX2 is functionally linked, without direction, to [same complex, same reaction, shared input] LDB1, NCOA3, TRRAP.
PITX2 is functionally linked, without direction, to [same complex, shared input] HDAC1, LEF1.
PITX2 is functionally linked, without direction, to [shared input] MED1.